Organism: Homo sapiens

Receptors in cell-cell communication lists:
AR (Androgen receptor): listed by MetaLinksDB; metabolite binding; score 393
ESR1 (Estrogen receptor): listed by MetaLinksDB; metabolite binding; score 393
ESR2 (Estrogen receptor beta): listed by MetaLinksDB; metabolite binding; score 393
ESRRA (Steroid hormone receptor ERR1): listed by MetaLinksDB; metabolite binding; score 393
ESRRB (Steroid hormone receptor ERR2): listed by MetaLinksDB; metabolite binding; score 393
ESRRG (Estrogen-related receptor gamma): listed by MetaLinksDB; metabolite binding; score 393
NR0B1 (Nuclear receptor subfamily 0 group B member 1): listed by MetaLinksDB; metabolite binding; score 393
NR0B2 (Nuclear receptor subfamily 0 group B member 2): listed by MetaLinksDB; metabolite binding; score 393
NR1H2 (Oxysterols receptor LXR-beta): listed by MetaLinksDB; metabolite binding; score 393
NR1H3 (Oxysterols receptor LXR-alpha): listed by MetaLinksDB; metabolite binding; score 393
NR1H4 (Bile acid receptor): listed by MetaLinksDB; metabolite binding; score 794
NR1I2 (Nuclear receptor subfamily 1 group I member 2): listed by MetaLinksDB; metabolite binding; score 393
NR1I3 (Nuclear receptor subfamily 1 group I member 3): listed by MetaLinksDB; metabolite binding; score 393
NR2C1 (Nuclear receptor subfamily 2 group C member 1): listed by MetaLinksDB; metabolite binding; score 393
NR2C2 (Nuclear receptor subfamily 2 group C member 2): listed by MetaLinksDB; metabolite binding; score 393
NR2E1 (Nuclear receptor subfamily 2 group E member 1): listed by MetaLinksDB; metabolite binding; score 393
NR2F1 (COUP transcription factor 1): listed by MetaLinksDB; metabolite binding; score 393
NR2F2 (COUP transcription factor 2): listed by MetaLinksDB; metabolite binding; score 393
NR2F6 (Nuclear receptor subfamily 2 group F member 6): listed by MetaLinksDB; metabolite binding; score 393
NR3C1 (Glucocorticoid receptor): listed by MetaLinksDB; metabolite binding; score 393
NR3C2 (Mineralocorticoid receptor): listed by MetaLinksDB; metabolite binding; score 393
NR6A1 (Nuclear receptor subfamily 6 group A member 1): listed by MetaLinksDB; metabolite binding; score 393
PGR (Progesterone receptor): listed by MetaLinksDB; metabolite binding; score 393
PPARD (Peroxisome proliferator-activated receptor delta): listed by MetaLinksDB; metabolite binding; score 393
PPARG (Peroxisome proliferator-activated receptor gamma): listed by MetaLinksDB; metabolite binding; score 393
RARA (Retinoic acid receptor alpha): listed by MetaLinksDB; metabolite binding; score 393
RARB (Retinoic acid receptor beta): listed by MetaLinksDB; metabolite binding; score 393
RARG (Retinoic acid receptor gamma): listed by MetaLinksDB; metabolite binding; score 393
RXRA (Retinoic acid receptor RXR-alpha): listed by MetaLinksDB; metabolite binding; score 393
RXRB (Retinoic acid receptor RXR-beta): listed by MetaLinksDB; metabolite binding; score 393
RXRG (Retinoic acid receptor RXR-gamma): listed by MetaLinksDB; metabolite binding; score 393
THRA (Thyroid hormone receptor alpha): listed by MetaLinksDB; metabolite binding; score 393
THRB (Thyroid hormone receptor beta): listed by MetaLinksDB; metabolite binding; score 393
VDR (Vitamin D3 receptor): listed by MetaLinksDB; metabolite binding; score 393

Ligand: Isoursodeoxycholic acid